Regulon: ManR regulon
Species: Streptomyces coelicolor A3(2)
Database: RegPrecise 3
Biological process: Mannosides utilization; Mannose utilization
Effector: Mannose
Regulator family: LacI
Regulator locus tag: SCO1078
Regulog: ManR - Streptomycetaceae
Regulator type: Transcription factor
Regulation mode: repressor
Size: 6 genes in 5 operons
Method: comparative genomics reconstruction; positions are relative to the first gene's start codon

Regulated operons:
- manR-SCO1079. Site: ATCTGACAACGTTGTCCAGG at -125 (score 6.3). Genes: manR (SCO1078): Predicted mannoside utilization transcriptional regulator, LacI family; SCO1079: Conserved hypothetical protein.
- manK. Site: CCTGGACAACGTTGTCAGAT at -135 (score 6.3). Genes: manK (SCO1077): Predicted mannokinase, ROK family.
- manA2. Site: GCGGGACAACGTTGTCAGGT at -49 (score 6.1). Genes: manA2 (SCO6234): secreted beta-mannosidase.
- manA. Site: ATTTGACAACGTTGTCCCAC at -42 (score 5.9). Genes: manA (SCO6004): Alpha-1,2-mannosidase.
- SCO6428. Site: GCTTGACAACGTTGTCCACC at -41 (score 6.4). Genes: SCO6428: putative secreted protein.
